Type: protein
Organism: Homo sapiens

Targets:
[this protein] up-regulates Pyrimidine_nucleotide_metabolic_process (phenotype) (indirect). PMID 26059768
[this protein] up-regulates the quantity of UMP (small molecule) by chemical modification. PMID 2912371
[this protein] up-regulates the quantity of orotidine 5'-phosphate(3-) (small molecule) by chemical modification. PMID 2912371
[this protein] down-regulates the quantity of 5-phospho-α-D-ribose 1-diphosphate (small molecule) by chemical modification. PMID 2912371
[this protein] down-regulates the quantity of orotate (small molecule) by chemical modification. PMID 2912371
[this protein] down-regulates the quantity of orotic acid (small molecule) by chemical modification. PMID 18020427
[this protein] down-regulates the quantity of orotidine 5'-phosphate(3-) (small molecule) by chemical modification. PMID 18020427

Regulator: UMPS
Identifier: P11172
Protein name: Uridine 5'-monophosphate synthase